Variant: EML4-ALK fusion
KEGG variant 238v1, Homo sapiens
Type: Gain of function
Gene: ALK  ALK tyrosine kinase receptor isoform 1 precursor

## Variations
* inversion inv(2)(p21p23); COSF: 473 463 474
* TKI-resistant mutations I1171T C1156Y F1174L L1196M G1269A G1202R S1206Y; COSM: 4381100 99136 28061 99137 1169707 144250 4422789 144251 4422788

## Networks
* ERK signaling (cancer) (nt06210)
* PI3K signaling (cancer) (nt06214)
* JAK-STAT signaling (cancer) (nt06219)
* Calcium signaling (cancer) (nt06220)
* Non-small cell lung cancer (nt06266)
* Calcium signaling (nt06528)
* PI3K signaling (nt06530)

## Diseases
* Non-small cell lung cancer (H00014)
* Glioma (H00042)

## Drugs that target it
* Alectinib (DG01625): D10450<JP/US>
* Brigatinib: D10866<JP/US>
* Ceritinib: D10551<JP/US>
* Crizotinib: D09731<JP/US>
* Ensartinib (DG02996): D11356<US>
* Lorlatinib: D11012<JP/US>

## References
* Soda M et al. Identification of the transforming EML4-ALK fusion gene in non-small-cell lung cancer. Nature 448:561-6 (2007) doi:10.1038/nature05945
* Bayliss R et al. Molecular mechanisms that underpin EML4-ALK driven cancers and their response to targeted drugs. Cell Mol Life Sci 73:1209-24 (2016) doi:10.1007/s00018-015-2117-6
* Sasaki T et al. The neuroblastoma-associated F1174L ALK mutation causes resistance to an ALK kinase inhibitor in ALK-translocated cancers. Cancer Res 70:10038-43 (2010) doi:10.1158/0008-5472.CAN-10-2956
